Differential vulnerability of neurons in Huntington's disease: The role of cell type-specific features
Differential vulnerability of neurons in Huntington's disease: The role of cell type-specific features. Ina Han, et al. J Neurochem. ;113(5):1073-1091. PMC2890032, F2

Cumulative pathological and experimental evidence indicates that cell type-specific characteristics modulate the vulnerability of specific neuronal populations to mutant huntingtin expression. Striatal medium spiny neurons (MSN) and cortical neurons affected in HD project axons to anatomically distant target structures outside the striatum and the cortex, respectively. In contrast, striatal and cortical interneurons (IN) that are largely spared in HD bear short axons that remain within the boundaries of these brain structures. Differences in biochemical content may also contribute to the differential vulnerability of these neuronal populations, but the underlying pathogenic mechanisms remain unknown. MSNs are GABA-ergic projection neurons (GABA, blue circles) and receive brain-derived neurotrophic factor (BDNF, yellow circles) from cortical glutamatergic (Glutamate, red circles), as well as dopaminergic afferents (Dopamine, white circles) from the substantia nigra (SN). Interestingly, more vulnerable MSNs in the “indirect pathway” express enkephalin peptides (Enkephalin, green circles) and D2 dopamine receptors (white ovals, bottom), while less vulnerable MSNs in the “direct pathway” express substance P/dynorphin (purple circles) and D1 receptors (white ovals, top). Abbreviations: MSN: medium spiny neuron; IN: interneuron; BDNF: brain-derived neurotrophic factor; D1: dopamine receptor subtype 1; D2: dopamine receptor subtype 2; NMDAR: N-methyl-D-aspartic acid receptor; GABA: γ-aminobutyric acid; GPe: external globus pallidus; GPi: internal globus pallidus; SN: substantia nigra; STN: subthalamic nucleus.

Automatic matches of the figure's words to Homo sapiens gene names (unchecked): MSN, GPI, BDNF, TH
